The anti-inflammatory mechanism of P22077
P22077 inhibits LPS-induced inflammatory response by promoting K48-linked ubiquitination and degradation of TRAF6. Xi-Bao Zhao, et al. Aging (Albany NY). 2020 Jun 15;12(11):10969-10982. PMC7346011, F8

Schematic of the anti-inflammatory mechanism of P22077. P22077 promotes K48-linked ubiquitination and degradation of TRAF6, and subsequently inhibits the LPS-induced NF-κB and MAPKs pathway to alleviate inflammation.

Automatic matches of the figure's words to Homo sapiens gene names (unchecked): TRAF6, IL1B, TLR4
